Organism: Homo sapiens
Source: DisGeNet, disease

Members (4):
CYP7B1, PNPLA6, PQBP1, TECPR2

Category: X-Linked, Spastic Paraplegia, Hereditary